One subsystem of iZ_1308, a genome-scale metabolic model of Escherichia coli O157:H7 str. EDL933: 14 reactions and 13 genes.

1. S-adenosylhomocysteine nucleosidase, EC 3.2.2.9
   S-Adenosyl-L-homocysteine + H2O -> Adenine + S-Ribosyl-L-homocysteine  (cytosol)
   Genes: pfs

2. S-ribosylhomocysteine cleavage enzyme, EC 4.4.1.21
   S-Ribosyl-L-homocysteine -> 4,5-dihydroxy-2,3-pentanedione + L-Homocysteine  (cytosol)
   Genes: ygaG

3. 4,5-dihydroxy-2,3-pentanedione cyclization (spontaneous)
   4,5-dihydroxy-2,3-pentanedione -> (2R,4S)-2-methyl-2,4-dihydroxydihydrofuran-3-one  (cytosol)
   Genes: none (spontaneous)

4. (2R,4S)-2-methyl-2,3,3,4-tetrahydroxytetrahydrofuran synthesis (spontaneous)
   H2O + (2R,4S)-2-methyl-2,4-dihydroxydihydrofuran-3-one -> (2R,4S)-2-methyl-2,3,3,4-tetrahydroxytetrahydrofuran  (cytosol)
   Genes: none (spontaneous)

5. 4,5-dihydroxy-2,3-pentanedione cyclization (spontaneous)
   4,5-dihydroxy-2,3-pentanedione -> H2O + 4-hydroxy-5-methyl-3(2H)-furanone  (cytosol)
   Genes: none (spontaneous)

6. Methionine synthase, EC 2.1.1.13
   5-Methyltetrahydrofolate + L-Homocysteine -> H+ + L-Methionine + 5,6,7,8-Tetrahydrofolate  (cytosol)
   Genes: metH or metE

7. Methionine adenosyltransferase, EC 2.5.1.6
   ATP + H2O + L-Methionine -> S-Adenosyl-L-methionine + Phosphate + Diphosphate  (cytosol)
   Genes: metK

8. Methionine oxidation (spontaneous)
   Hydrogen peroxide + L-Methionine -> H2O + L-Methionine Sulfoxide  (cytosol)
   Genes: none (spontaneous)

9. L-methionine-S-oxide reductase, EC 1.8.4.14, 1.8.4.13
   L-Methionine Sulfoxide + Reduced thioredoxin -> H2O + L-Methionine + Oxidized thioredoxin  (cytosol)
   Genes: (msrA and trxC) or (msrA and trxA)

10. Methionine oxidation 2 (spontaneous)
   Hydrogen peroxide + L-Methionine -> H2O + L-methionine-R-sulfoxide  (cytosol)
   Genes: none (spontaneous)

11. L-methionine-R-sulfoxide reductase, EC 1.8.4.14
   L-methionine-R-sulfoxide + Reduced thioredoxin -> H2O + L-Methionine + Oxidized thioredoxin  (cytosol)
   Genes: (yeaA and trxC) or (yeaA and trxA)

12. Homoserine O-succinyltransferase, EC 2.3.1.46
   L-Homoserine + Succinyl-CoA -> CoA + O-Succinyl-L-homoserine  (cytosol)
   Genes: metA

13. O-succinylhomoserine lyase (L-cysteine), EC 2.5.1.48
   L-Cysteine + O-Succinyl-L-homoserine -> L-Cystathionine + H+ + Succinate  (cytosol)
   Genes: metB

14. Cystathionine b-lyase, EC 4.4.1.8
   L-Cystathionine + H2O -> L-Homocysteine + Ammonium + Pyruvate  (cytosol)
   Genes: malY or metC

Genes: pfs, malY, metC, metA, metK, metH, metE, msrA, trxC, trxA, yeaA, ygaG, metB

Subsystem: Methionine Metabolism